# EPHA3
Type: protein
Organism: Homo sapiens
Identifier: P29320
Protein name: Ephrin type-A receptor 3

Curated causal relations that act on it:
- EFNA1 (Ephrin-A1) up-regulates EPHA3 by binding.
  Evidence (PMID 9330863; Homo sapiens): Transmembrane ligands for eph receptors also exhibit properties of signal transducing molecules, suggesting that bidirectional signaling occurs when receptor-expressing cells contact ligand-expressing cells.
  Evidence (PMID 9576626; Homo sapiens): Ephrin-a1 binds and activates the tyrosine kinase activity of eph-a2, and has a dissociation constant of 20_30 nm. ephrin-a1 interacts with all the other epha subclass receptors as well, although with different affinity
- EFNA3 (Ephrin-A3) up-regulates EPHA3 by binding.
  Evidence (PMID 9330863; Homo sapiens): The activation of eph receptors by their ligands, which are membrane-anchored molecules, involves a cell-cell recognition event that often causes cell repulsion. transmembrane ligands for eph receptors also exhibit properties of signal transducing molecules, suggesting that bidirectional signaling occurs when receptor-expressing cells contact ligand-expressing cells.
- EFNA5 (Ephrin-A5) up-regulates EPHA3 by binding.
  Evidence (PMID 9330863; Homo sapiens): Highly promiscuous for ephrin-a ligands it binds preferentially efna5 and became active.
- EPHA3 (Ephrin type-A receptor 3) up-regulates the activity of EPHA3 by phosphorylation at Tyr596 (KLPGLRTyVDPHTYE), Tyr779 (EDDPEAAyTTRGGKI), Tyr602 (TYVDPHTyEDPTQAV).
  Evidence (PMID 11870224; Homo sapiens): Eph receptor activation leads to tyrosine phosphorylation of three major autophosphorylation sites. these residues function to regulate kinase activity, their phosphorylation being required for full intrinsic enzyme activity. these tyrosines (EphA3 Y596, Y602 and Y779) as the prominent autophosphorylation sites of EphA3
- PTPN1 (Tyrosine-protein phosphatase non-receptor type 1) down-regulates the activity of EPHA3 by dephosphorylation at Tyr779 (EDDPEAAyTTRGGKI).
  Evidence (PMID 21135139; Homo sapiens): Nevertheless, the finding that phosphorylation of the activation loop tyrosine (EphA3-Y779), a recently identified PTP1B substrate (Mertins et al., 2008), is essential for ligand-induced endocytosis (Janes et al., 2009)